Caption: Multiple functions and multiple localizations of mortalin. Mortalin is involved in mitochondrial, nuclear, plasma membrane and endoplasmic reticulum processes. The distribution of mortalin is highly dependent on cellular conditions. Mortalin interacts with the following proteins: 1. mitochondrial pre-proteins interact with mortalin and Hsp60 upon entering the mitochondrial matrix compartment; following these interactions, the mortalin/Hsp60 complex acts as a mitochondrial import motor. This coupling process allows proteins to refold, assemble, sort, and perform their corresponding functions; 2. mortalin interacts with VDAC1 and modulates its channel properties; 3. p66Shc localizes into the mitochondria and forms a complex with mortalin that modulates the mitochondrial pathway of apoptosis; 4. binding of mortalin to MVD1 (that inhibits p21(ras)-induced growth arrest) may represent another pathway to immortalization and may be a part of mechanisms of cell proliferation; 5. mortalin associates with the IL-1R (interleukin-1 receptor) protein leading to receptor internalization and downstream signaling cascades; 6. mortalin binds p53 thereby inactivating p53 translocation to the nucleus and inhibiting its activity as an apoptosis inducer; and 7. mortalin promotes intracellular trafficking of FGF-1.
Paper: Mortalin, Apoptosis, and Neurodegeneration. Carolina Londono, et al. Biomolecules. 2012 Mar;2(1):143-164. PMC4030873, F2
Pathway figure: Multiple functions and multiple localizations of mortalin
